Curated chemical-gene interactions, Comparative Toxicogenomics Database
Organism: Xenopus laevis

The compound results in increased expression of mRNA:
- CHGA.S, LYZ.L (PMID 32041402)

Interactions in context:
- the compound inhibits the reaction [tetrabromobisphenol A results in increased expression of ALPI.2.L mRNA] (PMID 32041402)
- the compound inhibits the reaction [tetrabromobisphenol A results in increased expression of HES1.L mRNA] (PMID 32041402)
- the compound inhibits the reaction [tetrabromobisphenol A results in increased expression of HES4.L mRNA] (PMID 32041402)
- the compound inhibits the reaction [tetrabromobisphenol A results in increased expression of LGR5.L mRNA] (PMID 32041402)
- the compound promotes the reaction [tetrabromobisphenol A results in increased expression of LYZ.L mRNA] (PMID 32041402)
- the compound inhibits the reaction [tetrabromobisphenol A results in increased expression of OLFM4.L mRNA] (PMID 32041402)
- the compound inhibits the reaction [tetrabromobisphenol A results in increased expression of VIL1.S mRNA] (PMID 32041402)

Effects on cell and tissue processes:
- the compound inhibits the reaction [tetrabromobisphenol A results in increased cell differentiation], in Intestines, Goblet Cells (PMID 32041402)
- the compound results in increased cell differentiation, in Intestines, Goblet Cells (PMID 32041402)
- the compound inhibits the reaction [tetrabromobisphenol A results in increased cell population proliferation], in Intestines (PMID 32041402)

Compound: Dibenzazepines (MeSH D003984)
